Reaction: glutathione disulfide + H(+) + 2,6-dichlorohydroquinone + chloride = 2 glutathione + 2,3,6-trichlorohydroquinone
Mass and charge balanced.
Compounds:
- glutathione disulfide (MNXM1371191; chebi:58297), C20H30N6O12S2, charge -2, SMILES [NH3+][C@@H](CCC(=O)N[C@@H](CSSC[C@H](NC(=O)CC[C@H]([NH3+])C(=O)[O-])C(=O)NCC(=O)[O-])C(=O)NCC(=O)[O-])C(=O)[O-]
- H(+) (MNXM1; mnx:PROTON), H, charge 1, SMILES [H+]
- 2,6-dichlorohydroquinone (MNXM2466; chebi:141024), C6H3Cl2O2, charge -1, SMILES [O-]C1=C(Cl)C=C(O)C=C1Cl
- chloride (MNXM735978; chebi:17996), Cl, charge -1, SMILES [Cl-]
- glutathione (MNXM490899; chebi:57925), C10H16N3O6S, charge -1, SMILES [NH3+][C@@H](CCC(=O)N[C@@H](CS)C(=O)NCC(=O)[O-])C(=O)[O-]
- 2,3,6-trichlorohydroquinone (MNXM5434; chebi:141023), C6H2Cl3O2, charge -1, SMILES [O-]C1=C(Cl)C(Cl)=C(O)C=C1Cl

The same reaction in each source database:
- KEGG: 2,3,6-Trichlorohydroquinone + 2 Glutathione <=> 2,6-Dichlorohydroquinone + Glutathione disulfide + Hydrochloric acid
- MetaCyc: 2,6-dichlorohydroquinone + chloride + glutathione disulfide + H+ <= 2,3,6-trichlorohydroquinone + 2 glutathione
- Rhea: 2,6-dichlorohydroquinone + glutathione disulfide + chloride + H(+) = 2,3,6-trichlorohydroquinone + 2 glutathione
- ModelSEED: 2 GSH + 2,3,6-Trichlorohydroquinone = H+ + Cl- + Oxidized glutathione + 2,6-Dichlorohydroquinone

Names: glutathione disulfide:2,6-dichlorohydroquinone (chlorinating); R05403; tetrachlorohydroquinone reductive dehalogenase
EC numbers: 1.21.4.5 (tetrachlorohydroquinone reductive dehalogenase); 1.21.4.a; 1.8.99.-; 2.5.1.-
Source identifiers: KEGG R05403, MetaCyc TECH2REDHAL-RXN, Rhea 56832, ModelSEED rxn03703
MetaNetX MNXR109551
